A biochemical reaction

## Equation
Retinol <=> 11-cis-Retinol

## Compounds
  Retinol (C00473, C20H30O)
  11-cis-Retinol (C00899, C20H30O)

## Substrate-product pairs
  Retinol / 11-cis-Retinol (RC00650)

This reaction is all-trans-retinol 11-cis-trans-isomerase.
KEGG reaction R02369

## Cross-references
  RHEA: 19144
